# Interleukin-22α1/20β heteromer
Class: catalytic receptor
Family: IL-10 receptor family
Subunits: Interleukin 20 receptor, β subunit|Interleukin 22 receptor, α1 subunit

Ligands:
- Endogenous: IL-20 [IL20] (agonist; human)
- Endogenous: IL-24 [IL24] (agonist; human)